Curated chemical-gene interactions, Comparative Toxicogenomics Database
Organism: Homo sapiens

Interactions in context:
- the compound inhibits the reaction [SLC47A1 protein results in increased uptake of 1-Methyl-4-phenylpyridinium] (PMID 22419765)
- the compound inhibits the reaction [SLC47A2 protein results in increased uptake of 1-Methyl-4-phenylpyridinium] (PMID 22419765)
- SOD2 protein results in decreased abundance of the compound (PMID 19917352)

Effects on cell and tissue processes:
- [4'-methoxy-1-naphthylfenoterol affects creatine metabolic process] which results in increased abundance of the compound, in Pancreas, Cell Line, Tumor (PMID 28741686)
- [Cholecalciferol affects creatinine metabolic process] which results in increased abundance of the compound, in Serum (PMID 21179201)
- [[Melatonin co-treated with ortho-topolin riboside] affects creatinine metabolic process] which results in decreased abundance of the compound, in A549 Cells (PMID 38325522)
- [[Melatonin co-treated with ortho-topolin riboside] affects creatinine metabolic process] which results in decreased abundance of the compound, in Lung, Cell Line, Tumor (PMID 38325522)
- [[Opium co-treated with Lead] results in decreased creatinine metabolic process] which results in increased abundance of the compound, in Blood (PMID 30081045)
- [ortho-topolin riboside affects creatinine metabolic process] which results in decreased abundance of the compound, in A549 Cells (PMID 35066937)
- [ortho-topolin riboside affects creatinine metabolic process] which results in decreased abundance of the compound, in Lung, Cell Line, Tumor (PMID 35066937)
- [ortho-topolin riboside affects creatinine metabolic process] which results in decreased abundance of the compound, in Lung, Cell Line (PMID 35066937)
- [ortho-topolin riboside affects creatinine metabolic process] which results in increased abundance of the compound, in Lung, Cell Line, Tumor (PMID 38325522)
- [Ribavirin affects creatinine metabolic process] which results in decreased abundance of the compound, in Lung, Cell Line, Tumor (PMID 36529159)
- [Androgens results in decreased positive regulation of glomerular filtration] which results in increased abundance of the compound, in Blood (PMID 27234315)
- [Selenium affects renal system process] which affects the abundance of the compound, in Kidney (PMID 18387186)

Compound: Creatinine (MeSH D003404)
